decline, neural progenitor cells
Key event 2200, AOP-Wiki

Level of organisation: Organ
Upstream events: Apoptosis; Premature cell differentiation
Downstream events: Increase risk, microcephaly

Part of:
- Ionizing radiation-induced DNA damage leads to microcephaly via apoptosis and premature cell differentiation (AOP 441, as key event)